Pathway figure: The signalling mechanisms involved in histaminic receptor activation
Paper: Tumour necrosis factor α potentiates ion secretion induced by histamine in a human intestinal epithelial cell line and in mouse colon: involvement of the phospholipase D pathway. J C J Oprins, et al. Gut. 2002 Mar;50(3):314-321. PMC1773138, F4

Caption: Schematic representation of the signalling mechanisms involved in histaminic receptor activation. PC, phosphatidylcholine; PIP2, phosphatidylinositol 4,5-bisphosphate; PI-PLC, phosphatidylinositol phospholipase C; PLD, phospholipase D; DAG, 1,2-diacylglycerol; PA, phosphatidic acid; IP3, inositol 1,4,5-trisphosphate; DGK, DAG kinase; PAP, phosphatidic acid phosphatase.
